# Telotristat (USAN/INN)
KEGG drug D09973

Properties
  Formula: C25H22ClF3N6O3
  Exact mass: 546.1394
  Mol weight: 546.93

Efficacy
  Antidiarrheal, Tryptophan hydroxylase inhibitor

Targets
  TPH

Pathways of the targets
  Tryptophan metabolism (hsa00380)
  Serotonergic synapse (hsa04726)

Classification
  Anatomical Therapeutic Chemical (ATC) classification > A ALIMENTARY TRACT AND METABOLISM > A16 OTHER ALIMENTARY TRACT AND METABOLISM PRODUCTS > A16A OTHER ALIMENTARY TRACT AND METABOLISM PRODUCTS > A16AX Various alimentary tract and metabolism products > A16AX15 Telotristat
  Target-based classification of drugs > Enzymes > Oxidoreductases (EC1) > Other monooxygenases > TPH

Comment
  Treatment of carcinoid syndrome and related disorders
  ATC code: A16AX15
  Chemical structure group: DG02809
  Product (DG02809): D09975<US>

Cross-references
  CAS: 1033805-28-5
  PubChem: 135626694
  LigandBox: D09973
